Ortholog: 22-hydroxycholesterol 26-hydroxylase
KEGG ortholog K25490
Symbol: PGA1, CYP72A208
EC: 1.14.14.-

Reactions catalysed:
  22-Hydroxycholesterol + [Reduced NADPH---hemoprotein reductase] + Oxygen <=> 22,26-Dihydroxycholesterol + [Oxidized NADPH---hemoprotein reductase] + H2O (R12847)

Pathways:
  Biosynthesis of various alkaloids (map00996)

Functional classification:
  KEGG Orthology (KO) > Brite Hierarchies > Protein families: metabolism > Cytochrome P450
  Cytochrome P450 > Cytochrome P450, plant type > CYP72 family

References:
  Umemoto N et al. Two Cytochrome P450 Monooxygenases Catalyze Early Hydroxylation Steps in the Potato Steroid Glycoalkaloid Biosynthetic Pathway. Plant Physiol 171:2458-67 (2016) PMID:27307258
